Organism: Chlorobium phaeobacteroides (strain DSM 266 / SMG 266 / 2430)

Member: tRNA (guanine-N(7)-)-methyltransferase, gene trmB (Cpha266_1584), UniProt A1BGS9, EC 2.1.1.33
  guanosine(46) in tRNA + S-adenosyl-L-methionine = N(7)-methylguanosine(46) in tRNA + S-adenosyl-L-homocysteine [RHEA:42708]
  Evidence for the pathway: by sequence model

Pathway: N(7)-methylguanine-tRNA biosynthesis (trna modification) in Chlorobium phaeobacteroides (strain DSM 266 / SMG 266 / 2430).
